# hsa-miR-661

Organism: Homo sapiens
Source: miRTarBase
Content: experimentally tested microRNA to target interactions; genes are those of the organism named

Repressed targets with strong evidence (7):
- CYC1 (cytochrome c1): Luciferase reporter assay, qRT-PCR, Western blot; PMID 28391262
- MCL1 (MCL1 apoptosis regulator, BCL2 family member): Luciferase reporter assay, Western blot (site GAAAGUGGCCAGUAGCCAGGCAA); PMID 20829195
- MDM2 (MDM2 proto-oncogene): qRT-PCR, Western blot; PMID 24141721
- MDM4 (MDM4 regulator of p53): qRT-PCR, Western blot; PMID 24141721
- MGMT (O-6-methylguanine-DNA methyltransferase): Luciferase reporter assay; PMID 23340988
- MTA1 (metastasis associated 1): Luciferase reporter assay, Western blot (site CCTCCCCGGCCAGACACCCAGGCT); Luciferase reporter assay, Western blot, Other; PMID 19584269, 20026422
- RAB3D (RAB3D, member RAS oncogene family): PAR-CLIP, luciferasereporterassay, westernblotting, qrt-pcr (site GGCUGGGGCCUCCCUCCCAGGCC); PMID 32154171

Tested and not found to be a functional target (2):
- MTA2 (metastasis associated 1 family member 2): Western blot; PMID 19584269
- VCL (vinculin): Western blot; PMID 19584269

Weak evidence from HITS-CLIP, PMID 19536157 (24):
EHHADH, TERF1, SNRPD3, DGCR6L, SDHAF2, CPM, USF3, JMJD4, CRCP, SNX20, COA4, BTNL3, TMPRSS11BNL, ABHD12, NXPH3, RNF125, STON2, INKA2, YWHAZ, SHE, TMPRSS6, PHF7, SH3D19, PEX11A

Weak evidence from HITS-CLIP, PMID 23313552 (58):
ZYG11A DDX19B CENPL ZNF101 EXOSC2 ANKS4B FAHD1 TPGS1 IRGQ TVP23C TBXA2R UBXN2A AGMAT CDC73 DAND5 SGSM2 DNA2 LAX1 CFAP97D1 PLAC8 C5AR2 HMX3 ATL2 SIX4 PARD3
ANGEL1 TECPR2 C3orf70 TMEM184C FAM234B ALDH1B1 PPIL6 NFATC2IP STK4 RBM23 ZNF383 PLXNA3 MCF2L2 RPS19 TRIOBP MCTS1 IRAK1BP1 PPIL4 CHST6 TBC1D13 LYZ TIMM29 CHRFAM7A ZNF878 ATP13A4
HERPUD2 MRPS21 H2AC11 RTL8C TUFT1 FKBP14 STX4 NLRP9

Weak evidence from HITS-CLIP, PMID 23706177 (21):
A1BG CA6 DNAJC28 EIF4EBP1 INTS7 KCNE4 LIX1L MIGA1 NF2 PARD6B PRXL2C PSMD9 RBM28 RPL12 SLC33A1 SUSD5 TIMM10B TMCO1 TRMO XIAP ZNF292

Weak evidence from HITS-CLIP, PMID 23824327 (69):
ABCF3 ACAD8 ACAP2 ALG14 ANKFY1 BBS5 CCNG1 CCT4 CHAF1B COX18 CRKL CTNNBL1 DEFB105A DEFB105B EHD4 ELOVL6 ENTPD1 FRMD8 FUS GK5 GOSR1 GPR75 H2BC15 HACE1 HAUS3
HM13 IDE ISG20L2 LIN9 MCCC2 MED28 METTL8 MYPN NDUFB5 NUP42 OLFML2A OLR1 ORAI2 OTUD7B PCLAF PDE4C POU2F3 PPEF2 PRSS21 PXMP4 RNASEH2B RNF115 RNF135 RUSC2 S1PR2
SC5D SF3A1 SLC11A2 SLC16A4 SLC25A16 SLC35E2A SRPX2 TACO1 TACR2 TBC1D15 TBC1D24 TMEM65 TNFRSF13B TRIM16L USP1 VEGFC ZBTB8B ZNF554 ZNF610

Weak evidence from HITS-CLIP, PMID 24906430 (6):
- ANGPT4 (angiopoietin 4)
- GMPR (guanosine monophosphate reductase)
- LANCL3 (LanC like family member 3)
- SPRYD4 (SPRY domain containing 4)
- TANGO2 (transport and golgi organization 2 homolog)
- ZNF543 (zinc finger protein 543)

Weak evidence from HITS-CLIP, PMID 27418678 (12):
COX6B1, OR7D2, ZNF730, OTULIN, TRMT2B, SSBP2, HSBP1, RPRD2, KLHL11, UBC, ABCB7, KLHL3

Weak evidence from HITS-CLIP, PMID 28735896 (3):
ITPA, LHFPL4, UQCRFS1

Weak evidence from PAR-CLIP, PMID 20371350 (2):
ISCA1, P2RX3

Weak evidence from PAR-CLIP, PMID 21572407 (57):
- AKR7A2 (aldo-keto reductase family 7 member A2)
- APOC3 (apolipoprotein C3)
- ATP8B3 (ATPase phospholipid transporting 8B3)
- C3 (complement C3)
- CXCL10 (C-X-C motif chemokine ligand 10)
- DNAH10OS (dynein axonemal heavy chain 10 opposite strand)
- EIF3H (eukaryotic translation initiation factor 3 subunit H)
- EMC1 (ER membrane protein complex subunit 1)
- F2RL2 (coagulation factor II thrombin receptor like 2)
- FUT1 (fucosyltransferase 1 (H blood group))
- FUT9 (fucosyltransferase 9)
- GABPB1 (GA binding protein transcription factor subunit beta 1)
- GAPVD1 (GTPase activating protein and VPS9 domains 1)
- GNL3 (G protein nucleolar 3)
- GON7 (GON7 subunit of KEOPS complex)
- LETM1 (leucine zipper and EF-hand containing transmembrane protein 1)
- LIMD1 (LIM domain containing 1)
- LRIF1 (ligand dependent nuclear receptor interacting factor 1)
- MRPS10 (mitochondrial ribosomal protein S10)
- NPY4R (neuropeptide Y receptor Y4)
- ORC1 (origin recognition complex subunit 1)
- PAICS (phosphoribosylaminoimidazole carboxylase and phosphoribosylaminoimidazolesuccinocarboxamide synthase)
- PARP2 (poly(ADP-ribose) polymerase 2)
- PDE12 (phosphodiesterase 12)
- PEX2 (peroxisomal biogenesis factor 2)
- PIGR (polymeric immunoglobulin receptor)
- PLEKHA3 (pleckstrin homology domain containing A3)
- POLR3K (RNA polymerase III subunit K)
- PON1 (paraoxonase 1)
- PRRG4 (proline rich and Gla domain 4)
- PTK6 (protein tyrosine kinase 6)
- QTRT2 (queuine tRNA-ribosyltransferase accessory subunit 2)
- RNF20 (ring finger protein 20)
- RPS15A (ribosomal protein S15a)
- SACK1F (scaffolding CK1 anchoring protein F)
- SERPING1 (serpin family G member 1)
- SLC24A4 (solute carrier family 24 member 4)
- SLC71A3P (solute carrier family 71 member 3, pseudogene)
- SMARCA5 (SNF2 related chromatin remodeling ATPase 5)
- SMU1 (SMU1 DNA replication regulator and spliceosomal factor)
- SSH2 (slingshot protein phosphatase 2)
- SSH3 (slingshot protein phosphatase 3)
- TBCCD1 (TBCC domain containing 1)
- TIMM8A (translocase of inner mitochondrial membrane 8A)
- TMEM245 (transmembrane protein 245)
- TOR1AIP1 (torsin 1A interacting protein 1)
- VWA7 (von Willebrand factor A domain containing 7)
- WDR13 (WD repeat domain 13)
- XRCC2 (X-ray repair cross complementing 2)
- ZBTB44 (zinc finger and BTB domain containing 44)
- ZC3HAV1 (zinc finger CCCH-type containing, antiviral 1)
- ZNF280B (zinc finger protein 280B)
- ZNF331 (zinc finger protein 331)
- ZNF417 (zinc finger protein 417)
- ZNF43 (zinc finger protein 43)
- ZNF695 (zinc finger protein 695)
- ZNF766 (zinc finger protein 766)

Weak evidence from PAR-CLIP, PMID 22012620 (3):
- CLPP (caseinolytic mitochondrial matrix peptidase proteolytic subunit)
- COL18A1 (collagen type XVIII alpha 1 chain)
- IL17REL (interleukin 17 receptor E like)

Weak evidence from PAR-CLIP, PMID 22100165 (3):
SRSF7 TSTD2 ZNF646

Weak evidence from PAR-CLIP, PMID 22291592 (3):
- ADAMTS17 (ADAM metallopeptidase with thrombospondin type 1 motif 17)
- KIF6 (kinesin family member 6)
- TXNDC16 (thioredoxin domain containing 16)

Weak evidence from PAR-CLIP, PMID 23446348 (47):
- NPR1 (natriuretic peptide receptor 1)
- ONECUT3 (one cut homeobox 3)
- NTMT1 (N-terminal Xaa-Pro-Lys N-methyltransferase 1)
- SLC35F6 (solute carrier family 35 member F6)
- TMEM59 (transmembrane protein 59)
- YOD1 (YOD1 deubiquitinase)
- ST13 (ST13 Hsp70 interacting protein)
- FMC1 (formation of mitochondrial complex V assembly factor 1)
- ABRAXAS1 (abraxas 1, BRCA1 A complex subunit)
- BZW1 (basic leucine zipper and W2 domains 1)
- F8A2 (coagulation factor VIII associated 2)
- CRLF3 (cytokine receptor like factor 3)
- RAB11FIP4 (RAB11 family interacting protein 4)
- RSL1D1 (ribosomal L1 domain containing 1)
- ANKRD62 (ankyrin repeat domain 62)
- NT5C2 (5'-nucleotidase, cytosolic II)
- DMKN (dermokine)
- EIF3F (eukaryotic translation initiation factor 3 subunit F)
- KCNK6 (potassium two pore domain channel subfamily K member 6)
- NKAP (NFKB activating protein)
- NDUFV3 (NADH:ubiquinone oxidoreductase subunit V3)
- CD36 (CD36 molecule (CD36 blood group))
- ARK2N (arkadia (RNF111) N-terminal like PKA signaling regulator 2N)
- QRFPR (pyroglutamylated RFamide peptide receptor)
- LSM11 (LSM11, U7 small nuclear RNA associated)
- NPFFR1 (neuropeptide FF receptor 1)
- CLK4 (CDC like kinase 4)
- UGDH (UDP-glucose 6-dehydrogenase)
- CDCA7 (cell division cycle associated 7)
- DARS2 (aspartyl-tRNA synthetase 2, mitochondrial)
- MAGI3 (membrane associated guanylate kinase, WW and PDZ domain containing 3)
- RNF222 (ring finger protein 222)
- RAB42 (RAB42, member RAS oncogene family)
- MLH1 (mutL homolog 1)
- CNTN4 (contactin 4)
- TFPI (tissue factor pathway inhibitor)
- F8A3 (coagulation factor VIII associated 3)
- ZNF277 (zinc finger protein 277)
- CYP20A1 (cytochrome P450 family 20 subfamily A member 1)
- ZNF865 (zinc finger protein 865)
- ZDHHC18 (zDHHC palmitoyltransferase 18)
- ZNF460 (zinc finger protein 460)
- CEP97 (centrosomal protein 97)
- NOM1 (nucleolar protein with MIF4G domain 1)
- C1orf35 (chromosome 1 open reading frame 35)
- DSTYK (dual serine/threonine and tyrosine protein kinase)
- C15orf40 (chromosome 15 open reading frame 40)

Weak evidence from PAR-CLIP, PMID 23592263 (25):
ABHD5, AVL9, BICDL1, BMP3, CHAC1, CRISPLD2, GPR153, HIC2, IKZF3, LYRM4, MLLT1, MRPS17, NKX2-2, NUFIP2, OPA3, POLR2D, PSMF1, SIPA1, SLC9A7, SRGN, STMP1, TLCD2, TMEM209, ZER1, ZFP69B

Weak evidence from PAR-CLIP, PMID 24398324 (1):
PTGR3

Weak evidence from PAR-CLIP, PMID 26701625 (27):
PSMG4, TIRAP, PCNP, CTDSP1, ARHGDIA, AMD1, ZNF835, ATG12, EIF5, ZNF317, AHCYL2, BAP1, SLC5A5, MTSS2, SCAMP4, RPL28, KLHL21, NTSR1, MON2, WBP11, ODAPH, MTX3, FIGNL1, FKBP8, TMEM120B,
NCS1, CAPZB

Weak evidence from PAR-CLIP, PMID 27292025 (87):
ALDH6A1, ALDOA, AQP6, BKGD, BROX, C6orf141, CAD, CARD6, CARD8, CCDC8, CD300LD, CYP4F3, DDX52, DFFB, DNAJC22, DSEL, EVC, FAM117B, FBXO47, FCRL2, FHL2, FOXJ3, FOXL2NB, GABPB2, GAN,
GLB1L3, HACD2, HERPUD1, IFT54, IL17RB, IRAK2, KCNN3, KIF5B, KLF10, LAMC3, LPIN3, MARCHF6, MBD3, MRM3, MTHFD1, MYDGF, NME1-NME2, NR2F6, OCIAD2, ORC6, PAPLN, PCBD2, PCYOX1, PDF, PLEKHG2,
PPM1K, RAB22A, RASSF9, RESF1, RETREG3, RHNO1, RHPN2, RPL23, RPL7L1, RTCB, SALL4, SASH1, SHOC2, SMTNL2, SOCS5, SPC24, SSTR2, STEAP2, STK32A, TATDN3, TERF2, TMEM169, TNPO1, TOR4A, TRAPPC2B,
TRPV1, TSPEAR-AS2, VHL, VHLL, VPS53, WT1, ZNF157, ZNF451, ZNF555, ZNF641, ZNF716, ZNF850

Weak evidence from immunoblot, qRT-PCR, PMID 20543867 (2):
NECTIN1, STARD10
